Organism: Pseudomonas aeruginosa PAO1
Location: Unknown
General function: oxidation-reduction process
Specific function: peroxiredoxin activity

Protein: conserved hypothetical protein (PA4486)